Text mining of the figure suggests these Homo sapiens genes: ATM, RNF8, HERC2, RNF168, MDC1, BRCA1

Caption: The DNA damage response (DDR) pathway. In response to DNA double-strand breaks (DSBs), ATM and related PIKKs (phosphoinositide-3-kinase-related protein kinases) phosphorylate H2AX (γH2AX), creating a platform for the assembly of DDR proteins. Localization of MDC1 to sites of damage by binding to γH2AX and its subsequent phosphorylation by ATM are required for the recruitment of the ubiquitin E3 ligase RNF8. RNF8, with the E2 ubiquitin-conjugating enzyme Ubc13 and HERC2, synthesizes K63-linked ubiquitin on histone H2A and its variants. RNF168, another RING (Really Interesting New Gene) domain ubiquitin ligase, recognizes the ubiquitin conjugates synthesized by RNF8/Ubc13, leading to its recruitment to sites of damage and to further synthesis of K63-linked ubiquitin. RAP80 (Receptor Associated Protein 80) specifically binds to K63-linked ubiquitin, recruiting a protein complex including Abraxas, MERIT40, BRCC36, BRCC45, and BRCA1 to sites of damage.
Paper: Connecting the Dots. Jiang-bo Tang, et al. Genes Cancer. 2010 Jul;1(7):787-796. PMC2989631, Figure 1
Pathway figure: DNA damage response (DDR) pathway
